Organism: Arabidopsis thaliana
Source: PlantGSEA

Genes (200):
SEN1, EDE1, JLO, STP1, AT1G27290, DYL1, AT1G04150, SVL3, TRE1, WUS, AT3G15450, ZEU1, AT2G30600, ATHB-15, MEA, F8H, RVE1, WRI4, J11, FKD1, GRF8, AGL6, MTA, AT1G02190, WAG2,
RMA1, PCS1, ATX1, AT1G26800, RPK1, AT1G15330, AT1G04880, AT2G32150, AT1G80440, BLH11, MCCA, PRF1, PTR5, AT3G10200, LOG3, SAHH2, UGE1, NTT, PDLP3, AT3G25670, MPB2C, XTH15, AT3G11000, MPK3, KCS13,
AT5G60680, DREB26, AT4G29030, RS2Z33, AKINBETA1, BXL2, PIL5, ARO3, WIH1, HB-3, TBL1, AT1G34630, ABCG15, ARF8, GLYI4, ULT2, HB40, HGO, AT5G23820, AT1G55260, AT2G31810, TPS8, AT2G33830, AT2G21030, BARD1,
AT3G46770, AT1G03720, AT4G17350, XYL4, AT5G56880, AT5G18090, BT2, DUF2, AT1G19660, RH36, PRF3, AT1G56220, SHP1, HOG1, COBL2, NGA2, AT5G19120, MYB73, AT1G71870, PFS2, CAT6, ARO4, AT5G24890, PAB5, AT3G29300,
AT1G26680, AT1G76110, BEL1, emb1211, MSI1, COL5, AGF2, AGO9, LTP6, CRC, AT5G61120, ACT11, NUDT11, GDPD2, AG, AT2G05540, ULT1, AT1G23390, cPT6, AT2G36320, LRE, BAS1, MIR167a, AT1G74150, BT5,
AT1G74490, ARD3, HDG12, TCH4, AT1G72840, AT5G63190, AT3G59940, ARO2, BXL1, ARF11, ETT, SERK1, ADK2, AT4G27450, AT4G01180, NPY4, GRP2, AT5G51910, PAN, PLPB, MPL1, AT5G22920, AIL5, HEC1, MPK6,
ML2, DIN10, ASN1, SYD, TUB9, CYP709B2, DA1, ER-ANT1, RGL1, AT1G26930, WOX13, AT2G20670, AT1G73620, AT1G68440, ERL1, GAMT2, STK, ARO1, AT4G15620, GEX1, ATTPS6, AT3G07350, ATCTH, SMT2, PFN2,
AT2G17880, GLIP5, SEH, LTP3, DCL1, AT1G23000, WES1, AT1G13230, ACT1, ADK1, CLE25, FIS2, HDG11, AT2G44500, AT3G15630, TPS9, AT3G28560, SOL1, FIE, POP2, GID1C, HEC2, PDX1L4, AT1G12080, HWI1

Set: PLANT_OVULE
PO:0020003 plant ovule
Authors: TAIR workers
Collection: PO
